Reactions recorded in HMDB (Homo sapiens)

5,7-dihydroxy-2-(4-hydroxy-3-methoxyphenyl)-6-[3,4,5-trihydroxy-6-(hydroxymethyl)oxan-2-yl]-4H-chromen-4-one = 3,4,5-trihydroxy-6-{[7-hydroxy-2-(4-hydroxy-3-methoxyphenyl)-4-oxo-6-[3,4,5-trihydroxy-6-(hydroxymethyl)oxan-2-yl]-4H-chromen-5-yl]oxy}oxane-2-carboxylic acid
5,7-dihydroxy-2-(4-hydroxy-3-methoxyphenyl)-6-[3,4,5-trihydroxy-6-(hydroxymethyl)oxan-2-yl]-4H-chromen-4-one = ({6-[5,7-dihydroxy-2-(4-hydroxy-3-methoxyphenyl)-4-oxo-4H-chromen-6-yl]-3,4,5-trihydroxyoxan-2-yl}methoxy)sulfonic acid
5,7-dihydroxy-2-(4-hydroxy-3-methoxyphenyl)-6-[3,4,5-trihydroxy-6-(hydroxymethyl)oxan-2-yl]-4H-chromen-4-one = {6-[5,7-dihydroxy-2-(4-hydroxy-3-methoxyphenyl)-4-oxo-4H-chromen-6-yl]-4,5-dihydroxy-2-(hydroxymethyl)oxan-3-yl}oxidanesulfonic acid
5,7-dihydroxy-2-(4-hydroxy-3-methoxyphenyl)-6-[3,4,5-trihydroxy-6-(hydroxymethyl)oxan-2-yl]-4H-chromen-4-one = {2-[5,7-dihydroxy-2-(4-hydroxy-3-methoxyphenyl)-4-oxo-4H-chromen-6-yl]-3,5-dihydroxy-6-(hydroxymethyl)oxan-4-yl}oxidanesulfonic acid
5,7-dihydroxy-2-(4-hydroxy-3-methoxyphenyl)-6-[3,4,5-trihydroxy-6-(hydroxymethyl)oxan-2-yl]-4H-chromen-4-one = {2-[5,7-dihydroxy-2-(4-hydroxy-3-methoxyphenyl)-4-oxo-4H-chromen-6-yl]-4,5-dihydroxy-6-(hydroxymethyl)oxan-3-yl}oxidanesulfonic acid
5,7-dihydroxy-2-(3-methoxyphenyl)-6-[3,4,5-trihydroxy-6-(hydroxymethyl)oxan-2-yl]-4H-chromen-4-one = 3,4,5-trihydroxy-6-{[5-hydroxy-2-(3-methoxyphenyl)-4-oxo-6-[3,4,5-trihydroxy-6-(hydroxymethyl)oxan-2-yl]-4H-chromen-7-yl]oxy}oxane-2-carboxylic acid
5,7-dihydroxy-2-(3-methoxyphenyl)-6-[3,4,5-trihydroxy-6-(hydroxymethyl)oxan-2-yl]-4H-chromen-4-one = 3,4,5-trihydroxy-6-{[7-hydroxy-2-(3-methoxyphenyl)-4-oxo-6-[3,4,5-trihydroxy-6-(hydroxymethyl)oxan-2-yl]-4H-chromen-5-yl]oxy}oxane-2-carboxylic acid
3,5-dihydroxy-2-[(2E)-3-(4-hydroxyphenyl)prop-2-enoyl]cyclohexa-2,5-diene-1,4-dione = 2-amino-4-({1-[(carboxymethyl)-C-hydroxycarbonimidoyl]-2-({2,4-dihydroxy-5-[(2E)-3-(4-hydroxyphenyl)prop-2-enoyl]-3,6-dioxocyclohexa-1,4-dien-1-yl}sulfanyl)ethyl}-C-hydroxycarbonimidoyl)butanoic acid
3,5-dihydroxy-2-[(2E)-3-(4-hydroxyphenyl)prop-2-enoyl]cyclohexa-2,5-diene-1,4-dione = 2-amino-4-({1-[(carboxymethyl)-C-hydroxycarbonimidoyl]-2-({2,3,4,6-tetrahydroxy-5-[(2E)-3-(4-hydroxyphenyl)prop-2-enoyl]phenyl}sulfanyl)ethyl}-C-hydroxycarbonimidoyl)butanoic acid
1,8,16,17,18,21,22,23,34,35,39,39-dodecahydroxy-6,9,12,27,30,40-hexaoxaoctacyclo[34.3.1.0⁴,³⁸.0⁷,²⁸.0¹⁰,²⁹.0¹⁴,¹⁹.0²⁰,²⁵.0³²,³⁷]tetraconta-3,14,16,18,20,22,24,32,34,36-decaene-2,5,13,26,31-pentone = 3,4,5-trihydroxy-6-({1,8,16,17,18,21,22,23,34,39,39-undecahydroxy-2,5,13,26,31-pentaoxo-6,9,12,27,30,40-hexaoxaoctacyclo[34.3.1.0⁴,³⁸.0⁷,²⁸.0¹⁰,²⁹.0¹⁴,¹⁹.0²⁰,²⁵.0³²,³⁷]tetraconta-3,14,16,18,20,22,24,32,34,36-decaen-35-yl}oxy)oxane-2-carboxylic acid
1,8,16,17,18,21,22,23,34,35,39,39-dodecahydroxy-6,9,12,27,30,40-hexaoxaoctacyclo[34.3.1.0⁴,³⁸.0⁷,²⁸.0¹⁰,²⁹.0¹⁴,¹⁹.0²⁰,²⁵.0³²,³⁷]tetraconta-3,14,16,18,20,22,24,32,34,36-decaene-2,5,13,26,31-pentone = 3,4,5-trihydroxy-6-({1,8,16,17,18,21,22,23,35,39,39-undecahydroxy-2,5,13,26,31-pentaoxo-6,9,12,27,30,40-hexaoxaoctacyclo[34.3.1.0⁴,³⁸.0⁷,²⁸.0¹⁰,²⁹.0¹⁴,¹⁹.0²⁰,²⁵.0³²,³⁷]tetraconta-3,14,16,18,20,22,24,32,34,36-decaen-34-yl}oxy)oxane-2-carboxylic acid
1,8,16,17,18,21,22,23,34,35,39,39-dodecahydroxy-6,9,12,27,30,40-hexaoxaoctacyclo[34.3.1.0⁴,³⁸.0⁷,²⁸.0¹⁰,²⁹.0¹⁴,¹⁹.0²⁰,²⁵.0³²,³⁷]tetraconta-3,14,16,18,20,22,24,32,34,36-decaene-2,5,13,26,31-pentone = 3,4,5-trihydroxy-6-({1,8,16,17,18,21,22,34,35,39,39-undecahydroxy-2,5,13,26,31-pentaoxo-6,9,12,27,30,40-hexaoxaoctacyclo[34.3.1.0⁴,³⁸.0⁷,²⁸.0¹⁰,²⁹.0¹⁴,¹⁹.0²⁰,²⁵.0³²,³⁷]tetraconta-3,14,16,18,20,22,24,32,34,36-decaen-23-yl}oxy)oxane-2-carboxylic acid
1,8,16,17,18,21,22,23,34,35,39,39-dodecahydroxy-6,9,12,27,30,40-hexaoxaoctacyclo[34.3.1.0⁴,³⁸.0⁷,²⁸.0¹⁰,²⁹.0¹⁴,¹⁹.0²⁰,²⁵.0³²,³⁷]tetraconta-3,14,16,18,20,22,24,32,34,36-decaene-2,5,13,26,31-pentone = 3,4,5-trihydroxy-6-({1,8,16,17,18,21,23,34,35,39,39-undecahydroxy-2,5,13,26,31-pentaoxo-6,9,12,27,30,40-hexaoxaoctacyclo[34.3.1.0⁴,³⁸.0⁷,²⁸.0¹⁰,²⁹.0¹⁴,¹⁹.0²⁰,²⁵.0³²,³⁷]tetraconta-3,14,16,18,20,22,24,32,34,36-decaen-22-yl}oxy)oxane-2-carboxylic acid
1,8,16,17,18,21,22,23,34,35,39,39-dodecahydroxy-6,9,12,27,30,40-hexaoxaoctacyclo[34.3.1.0⁴,³⁸.0⁷,²⁸.0¹⁰,²⁹.0¹⁴,¹⁹.0²⁰,²⁵.0³²,³⁷]tetraconta-3,14,16,18,20,22,24,32,34,36-decaene-2,5,13,26,31-pentone = 3,4,5-trihydroxy-6-({1,8,16,17,18,22,23,34,35,39,39-undecahydroxy-2,5,13,26,31-pentaoxo-6,9,12,27,30,40-hexaoxaoctacyclo[34.3.1.0⁴,³⁸.0⁷,²⁸.0¹⁰,²⁹.0¹⁴,¹⁹.0²⁰,²⁵.0³²,³⁷]tetraconta-3,14,16,18,20,22,24,32,34,36-decaen-21-yl}oxy)oxane-2-carboxylic acid
1,8,16,17,18,21,22,23,34,35,39,39-dodecahydroxy-6,9,12,27,30,40-hexaoxaoctacyclo[34.3.1.0⁴,³⁸.0⁷,²⁸.0¹⁰,²⁹.0¹⁴,¹⁹.0²⁰,²⁵.0³²,³⁷]tetraconta-3,14,16,18,20,22,24,32,34,36-decaene-2,5,13,26,31-pentone = 3,4,5-trihydroxy-6-({1,8,16,17,21,22,23,34,35,39,39-undecahydroxy-2,5,13,26,31-pentaoxo-6,9,12,27,30,40-hexaoxaoctacyclo[34.3.1.0⁴,³⁸.0⁷,²⁸.0¹⁰,²⁹.0¹⁴,¹⁹.0²⁰,²⁵.0³²,³⁷]tetraconta-3,14,16,18,20,22,24,32,34,36-decaen-18-yl}oxy)oxane-2-carboxylic acid
1,8,16,17,18,21,22,23,34,35,39,39-dodecahydroxy-6,9,12,27,30,40-hexaoxaoctacyclo[34.3.1.0⁴,³⁸.0⁷,²⁸.0¹⁰,²⁹.0¹⁴,¹⁹.0²⁰,²⁵.0³²,³⁷]tetraconta-3,14,16,18,20,22,24,32,34,36-decaene-2,5,13,26,31-pentone = 3,4,5-trihydroxy-6-({1,8,16,18,21,22,23,34,35,39,39-undecahydroxy-2,5,13,26,31-pentaoxo-6,9,12,27,30,40-hexaoxaoctacyclo[34.3.1.0⁴,³⁸.0⁷,²⁸.0¹⁰,²⁹.0¹⁴,¹⁹.0²⁰,²⁵.0³²,³⁷]tetraconta-3,14,16,18,20,22,24,32,34,36-decaen-17-yl}oxy)oxane-2-carboxylic acid
1,8,16,17,18,21,22,23,34,35,39,39-dodecahydroxy-6,9,12,27,30,40-hexaoxaoctacyclo[34.3.1.0⁴,³⁸.0⁷,²⁸.0¹⁰,²⁹.0¹⁴,¹⁹.0²⁰,²⁵.0³²,³⁷]tetraconta-3,14,16,18,20,22,24,32,34,36-decaene-2,5,13,26,31-pentone = 3,4,5-trihydroxy-6-({1,8,17,18,21,22,23,34,35,39,39-undecahydroxy-2,5,13,26,31-pentaoxo-6,9,12,27,30,40-hexaoxaoctacyclo[34.3.1.0⁴,³⁸.0⁷,²⁸.0¹⁰,²⁹.0¹⁴,¹⁹.0²⁰,²⁵.0³²,³⁷]tetraconta-3,14,16,18,20,22,24,32,34,36-decaen-16-yl}oxy)oxane-2-carboxylic acid
7,8,8,12,13,21,22-heptahydroxy-19-(hydroxymethyl)-2,17,20,23-tetraoxapentacyclo[16.3.1.1⁷,¹¹.0⁴,⁹.0¹⁰,¹⁵]tricosa-4,10,12,14-tetraene-3,6,16-trione = 6-{[7,8,8,13,21,22-hexahydroxy-19-(hydroxymethyl)-3,6,16-trioxo-2,17,20,23-tetraoxapentacyclo[16.3.1.1⁷,¹¹.0⁴,⁹.0¹⁰,¹⁵]tricosa-4,10,12,14-tetraen-12-yl]oxy}-3,4,5-trihydroxyoxane-2-carboxylic acid
7,8,8,12,13,21,22-heptahydroxy-19-(hydroxymethyl)-2,17,20,23-tetraoxapentacyclo[16.3.1.1⁷,¹¹.0⁴,⁹.0¹⁰,¹⁵]tricosa-4,10,12,14-tetraene-3,6,16-trione = 6-{[7,8,8,12,21,22-hexahydroxy-19-(hydroxymethyl)-3,6,16-trioxo-2,17,20,23-tetraoxapentacyclo[16.3.1.1⁷,¹¹.0⁴,⁹.0¹⁰,¹⁵]tricosa-4,10,12,14-tetraen-13-yl]oxy}-3,4,5-trihydroxyoxane-2-carboxylic acid
7,8,8,12,13,21,22-heptahydroxy-19-(hydroxymethyl)-2,17,20,23-tetraoxapentacyclo[16.3.1.1⁷,¹¹.0⁴,⁹.0¹⁰,¹⁵]tricosa-4,10,12,14-tetraene-3,6,16-trione = [7,8,8,12,13,21-hexahydroxy-19-(hydroxymethyl)-3,6,16-trioxo-2,17,20,23-tetraoxapentacyclo[16.3.1.1⁷,¹¹.0⁴,⁹.0¹⁰,¹⁵]tricosa-4,10,12,14-tetraen-22-yl]oxidanesulfonic acid
7,8,8,12,13,22-hexahydroxy-19-(hydroxymethyl)-3,6,16-trioxo-2,17,20,23-tetraoxapentacyclo[16.3.1.1⁷,¹¹.0⁴,⁹.0¹⁰,¹⁵]tricosa-4,10,12,14-tetraen-21-yl 3,4,5-trihydroxybenzoate = 3,4,5-trihydroxy-6-{[7,8,8,13,22-pentahydroxy-19-(hydroxymethyl)-3,6,16-trioxo-21-(3,4,5-trihydroxybenzoyloxy)-2,17,20,23-tetraoxapentacyclo[16.3.1.1⁷,¹¹.0⁴,⁹.0¹⁰,¹⁵]tricosa-4,10,12,14-tetraen-12-yl]oxy}oxane-2-carboxylic acid
7,8,8,12,13,22-hexahydroxy-19-(hydroxymethyl)-3,6,16-trioxo-2,17,20,23-tetraoxapentacyclo[16.3.1.1⁷,¹¹.0⁴,⁹.0¹⁰,¹⁵]tricosa-4,10,12,14-tetraen-21-yl 3,4,5-trihydroxybenzoate = 3,4,5-trihydroxy-6-{[7,8,8,12,22-pentahydroxy-19-(hydroxymethyl)-3,6,16-trioxo-21-(3,4,5-trihydroxybenzoyloxy)-2,17,20,23-tetraoxapentacyclo[16.3.1.1⁷,¹¹.0⁴,⁹.0¹⁰,¹⁵]tricosa-4,10,12,14-tetraen-13-yl]oxy}oxane-2-carboxylic acid
7,8,8,12,13,22-hexahydroxy-19-(hydroxymethyl)-3,6,16-trioxo-2,17,20,23-tetraoxapentacyclo[16.3.1.1⁷,¹¹.0⁴,⁹.0¹⁰,¹⁵]tricosa-4,10,12,14-tetraen-21-yl 3,4,5-trihydroxybenzoate = 6-[4-({[7,8,8,12,13,22-hexahydroxy-19-(hydroxymethyl)-3,6,16-trioxo-2,17,20,23-tetraoxapentacyclo[16.3.1.1⁷,¹¹.0⁴,⁹.0¹⁰,¹⁵]tricosa-4,10,12,14-tetraen-21-yl]oxy}carbonyl)-2,6-dihydroxyphenoxy]-3,4,5-trihydroxyoxane-2-carboxylic acid
7,8,8,12,13,22-hexahydroxy-19-(hydroxymethyl)-3,6,16-trioxo-2,17,20,23-tetraoxapentacyclo[16.3.1.1⁷,¹¹.0⁴,⁹.0¹⁰,¹⁵]tricosa-4,10,12,14-tetraen-21-yl 3,4,5-trihydroxybenzoate = 6-[5-({[7,8,8,12,13,22-hexahydroxy-19-(hydroxymethyl)-3,6,16-trioxo-2,17,20,23-tetraoxapentacyclo[16.3.1.1⁷,¹¹.0⁴,⁹.0¹⁰,¹⁵]tricosa-4,10,12,14-tetraen-21-yl]oxy}carbonyl)-2,3-dihydroxyphenoxy]-3,4,5-trihydroxyoxane-2-carboxylic acid
7,8,8,12,13,22-hexahydroxy-19-(hydroxymethyl)-3,6,16-trioxo-2,17,20,23-tetraoxapentacyclo[16.3.1.1⁷,¹¹.0⁴,⁹.0¹⁰,¹⁵]tricosa-4,10,12,14-tetraen-21-yl 3,4,5-trihydroxybenzoate = [4-({[7,8,8,12,13,22-hexahydroxy-19-(hydroxymethyl)-3,6,16-trioxo-2,17,20,23-tetraoxapentacyclo[16.3.1.1⁷,¹¹.0⁴,⁹.0¹⁰,¹⁵]tricosa-4,10,12,14-tetraen-21-yl]oxy}carbonyl)-2,6-dihydroxyphenyl]oxidanesulfonic acid
7,8,8,12,13,22-hexahydroxy-19-(hydroxymethyl)-3,6,16-trioxo-2,17,20,23-tetraoxapentacyclo[16.3.1.1⁷,¹¹.0⁴,⁹.0¹⁰,¹⁵]tricosa-4,10,12,14-tetraen-21-yl 3,4,5-trihydroxybenzoate = [7,8,8,12,13-pentahydroxy-19-(hydroxymethyl)-3,6,16-trioxo-21-(3,4,5-trihydroxybenzoyloxy)-2,17,20,23-tetraoxapentacyclo[16.3.1.1⁷,¹¹.0⁴,⁹.0¹⁰,¹⁵]tricosa-4,10,12,14-tetraen-22-yl]oxidanesulfonic acid
6-[3,4,5-trihydroxy-6-(hydroxymethyl)oxan-2-yl]-2-(2,4,5-trihydroxyphenyl)-3,4-dihydro-2H-1-benzopyran-3,5,7-triol = 6-(4,5-dihydroxy-2-{3,5,7-trihydroxy-6-[3,4,5-trihydroxy-6-(hydroxymethyl)oxan-2-yl]-3,4-dihydro-2H-1-benzopyran-2-yl}phenoxy)-3,4,5-trihydroxyoxane-2-carboxylic acid
6-[3,4,5-trihydroxy-6-(hydroxymethyl)oxan-2-yl]-2-(2,4,5-trihydroxyphenyl)-3,4-dihydro-2H-1-benzopyran-3,5,7-triol = 6-(2,4-dihydroxy-5-{3,5,7-trihydroxy-6-[3,4,5-trihydroxy-6-(hydroxymethyl)oxan-2-yl]-3,4-dihydro-2H-1-benzopyran-2-yl}phenoxy)-3,4,5-trihydroxyoxane-2-carboxylic acid
6-[3,4,5-trihydroxy-6-(hydroxymethyl)oxan-2-yl]-2-(2,4,5-trihydroxyphenyl)-3,4-dihydro-2H-1-benzopyran-3,5,7-triol = 6-({3,5-dihydroxy-6-[3,4,5-trihydroxy-6-(hydroxymethyl)oxan-2-yl]-2-(2,4,5-trihydroxyphenyl)-3,4-dihydro-2H-1-benzopyran-7-yl}oxy)-3,4,5-trihydroxyoxane-2-carboxylic acid
6-[3,4,5-trihydroxy-6-(hydroxymethyl)oxan-2-yl]-2-(2,4,5-trihydroxyphenyl)-3,4-dihydro-2H-1-benzopyran-3,5,7-triol = ({3,4,5-trihydroxy-6-[3,5,7-trihydroxy-2-(2,4,5-trihydroxyphenyl)-3,4-dihydro-2H-1-benzopyran-6-yl]oxan-2-yl}methoxy)sulfonic acid
6-[3,4,5-trihydroxy-6-(hydroxymethyl)oxan-2-yl]-2-(2,4,5-trihydroxyphenyl)-3,4-dihydro-2H-1-benzopyran-3,5,7-triol = [4,5-dihydroxy-2-(hydroxymethyl)-6-[3,5,7-trihydroxy-2-(2,4,5-trihydroxyphenyl)-3,4-dihydro-2H-1-benzopyran-6-yl]oxan-3-yl]oxidanesulfonic acid
6-[3,4,5-trihydroxy-6-(hydroxymethyl)oxan-2-yl]-2-(2,4,5-trihydroxyphenyl)-3,4-dihydro-2H-1-benzopyran-3,5,7-triol = [3,5-dihydroxy-2-(hydroxymethyl)-6-[3,5,7-trihydroxy-2-(2,4,5-trihydroxyphenyl)-3,4-dihydro-2H-1-benzopyran-6-yl]oxan-4-yl]oxidanesulfonic acid
6-[3,4,5-trihydroxy-6-(hydroxymethyl)oxan-2-yl]-2-(2,4,5-trihydroxyphenyl)-3,4-dihydro-2H-1-benzopyran-3,5,7-triol = [4,5-dihydroxy-6-(hydroxymethyl)-2-[3,5,7-trihydroxy-2-(2,4,5-trihydroxyphenyl)-3,4-dihydro-2H-1-benzopyran-6-yl]oxan-3-yl]oxidanesulfonic acid
6-[3,4,5-trihydroxy-6-(hydroxymethyl)oxan-2-yl]-2-(2,4,5-trihydroxyphenyl)-3,4-dihydro-2H-1-benzopyran-3,5,7-triol = 2-(2,5-dihydroxy-4-methoxyphenyl)-6-[3,4,5-trihydroxy-6-(hydroxymethyl)oxan-2-yl]-3,4-dihydro-2H-1-benzopyran-3,5,7-triol
2-(3-hydroxyphenyl)-6-[3,4,5-trihydroxy-6-(hydroxymethyl)oxan-2-yl]-3,4-dihydro-2H-1-benzopyran-3,5,7-triol = 3,4,5-trihydroxy-6-(3-{3,5,7-trihydroxy-6-[3,4,5-trihydroxy-6-(hydroxymethyl)oxan-2-yl]-3,4-dihydro-2H-1-benzopyran-2-yl}phenoxy)oxane-2-carboxylic acid
2-(3-hydroxyphenyl)-6-[3,4,5-trihydroxy-6-(hydroxymethyl)oxan-2-yl]-3,4-dihydro-2H-1-benzopyran-3,5,7-triol = 6-{[3,5-dihydroxy-2-(3-hydroxyphenyl)-6-[3,4,5-trihydroxy-6-(hydroxymethyl)oxan-2-yl]-3,4-dihydro-2H-1-benzopyran-7-yl]oxy}-3,4,5-trihydroxyoxane-2-carboxylic acid
2-(3-hydroxyphenyl)-6-[3,4,5-trihydroxy-6-(hydroxymethyl)oxan-2-yl]-3,4-dihydro-2H-1-benzopyran-3,5,7-triol = (3-{3,5,7-trihydroxy-6-[3,4,5-trihydroxy-6-(hydroxymethyl)oxan-2-yl]-3,4-dihydro-2H-1-benzopyran-2-yl}phenyl)oxidanesulfonic acid
2-(3-hydroxyphenyl)-6-[3,4,5-trihydroxy-6-(hydroxymethyl)oxan-2-yl]-3,4-dihydro-2H-1-benzopyran-3,5,7-triol = ({3,4,5-trihydroxy-6-[3,5,7-trihydroxy-2-(3-hydroxyphenyl)-3,4-dihydro-2H-1-benzopyran-6-yl]oxan-2-yl}methoxy)sulfonic acid
2-(3-hydroxyphenyl)-6-[3,4,5-trihydroxy-6-(hydroxymethyl)oxan-2-yl]-3,4-dihydro-2H-1-benzopyran-3,5,7-triol = [4,5-dihydroxy-2-(hydroxymethyl)-6-[3,5,7-trihydroxy-2-(3-hydroxyphenyl)-3,4-dihydro-2H-1-benzopyran-6-yl]oxan-3-yl]oxidanesulfonic acid
2-(3-hydroxyphenyl)-6-[3,4,5-trihydroxy-6-(hydroxymethyl)oxan-2-yl]-3,4-dihydro-2H-1-benzopyran-3,5,7-triol = [3,5-dihydroxy-2-(hydroxymethyl)-6-[3,5,7-trihydroxy-2-(3-hydroxyphenyl)-3,4-dihydro-2H-1-benzopyran-6-yl]oxan-4-yl]oxidanesulfonic acid
2-(3-hydroxyphenyl)-6-[3,4,5-trihydroxy-6-(hydroxymethyl)oxan-2-yl]-3,4-dihydro-2H-1-benzopyran-3,5,7-triol = [4,5-dihydroxy-6-(hydroxymethyl)-2-[3,5,7-trihydroxy-2-(3-hydroxyphenyl)-3,4-dihydro-2H-1-benzopyran-6-yl]oxan-3-yl]oxidanesulfonic acid
2-(3,4-dihydroxyphenyl)-8-[3,4,5-trihydroxy-6-(hydroxymethyl)oxan-2-yl]-3,4-dihydro-2H-1-benzopyran-3,5,6,7-tetrol = 3,4,5-trihydroxy-6-(2-hydroxy-5-{3,5,6,7-tetrahydroxy-8-[3,4,5-trihydroxy-6-(hydroxymethyl)oxan-2-yl]-3,4-dihydro-2H-1-benzopyran-2-yl}phenoxy)oxane-2-carboxylic acid
2-(3,4-dihydroxyphenyl)-8-[3,4,5-trihydroxy-6-(hydroxymethyl)oxan-2-yl]-3,4-dihydro-2H-1-benzopyran-3,5,6,7-tetrol = 6-{[2-(3,4-dihydroxyphenyl)-3,5,6-trihydroxy-8-[3,4,5-trihydroxy-6-(hydroxymethyl)oxan-2-yl]-3,4-dihydro-2H-1-benzopyran-7-yl]oxy}-3,4,5-trihydroxyoxane-2-carboxylic acid
2-(3,4-dihydroxyphenyl)-8-[3,4,5-trihydroxy-6-(hydroxymethyl)oxan-2-yl]-3,4-dihydro-2H-1-benzopyran-3,5,6,7-tetrol = (2-hydroxy-5-{3,5,6,7-tetrahydroxy-8-[3,4,5-trihydroxy-6-(hydroxymethyl)oxan-2-yl]-3,4-dihydro-2H-1-benzopyran-2-yl}phenyl)oxidanesulfonic acid
2-(3,4-dihydroxyphenyl)-8-[3,4,5-trihydroxy-6-(hydroxymethyl)oxan-2-yl]-3,4-dihydro-2H-1-benzopyran-3,5,6,7-tetrol = ({6-[2-(3,4-dihydroxyphenyl)-3,5,6,7-tetrahydroxy-3,4-dihydro-2H-1-benzopyran-8-yl]-3,4,5-trihydroxyoxan-2-yl}methoxy)sulfonic acid
2-(3,4-dihydroxyphenyl)-8-[3,4,5-trihydroxy-6-(hydroxymethyl)oxan-2-yl]-3,4-dihydro-2H-1-benzopyran-3,5,6,7-tetrol = {6-[2-(3,4-dihydroxyphenyl)-3,5,6,7-tetrahydroxy-3,4-dihydro-2H-1-benzopyran-8-yl]-4,5-dihydroxy-2-(hydroxymethyl)oxan-3-yl}oxidanesulfonic acid
2-(3,4-dihydroxyphenyl)-8-[3,4,5-trihydroxy-6-(hydroxymethyl)oxan-2-yl]-3,4-dihydro-2H-1-benzopyran-3,5,6,7-tetrol = {2-[2-(3,4-dihydroxyphenyl)-3,5,6,7-tetrahydroxy-3,4-dihydro-2H-1-benzopyran-8-yl]-3,5-dihydroxy-6-(hydroxymethyl)oxan-4-yl}oxidanesulfonic acid
2-(3,4-dihydroxyphenyl)-8-[3,4,5-trihydroxy-6-(hydroxymethyl)oxan-2-yl]-3,4-dihydro-2H-1-benzopyran-3,5,6,7-tetrol = {2-[2-(3,4-dihydroxyphenyl)-3,5,6,7-tetrahydroxy-3,4-dihydro-2H-1-benzopyran-8-yl]-4,5-dihydroxy-6-(hydroxymethyl)oxan-3-yl}oxidanesulfonic acid
2-(3,4-dihydroxyphenyl)-8-[3,4,5-trihydroxy-6-(hydroxymethyl)oxan-2-yl]-3,4-dihydro-2H-1-benzopyran-3,5,6,7-tetrol = 2-(4-hydroxy-3-methoxyphenyl)-8-[3,4,5-trihydroxy-6-(hydroxymethyl)oxan-2-yl]-3,4-dihydro-2H-1-benzopyran-3,5,6,7-tetrol
8-[3,4,5-trihydroxy-6-(hydroxymethyl)oxan-2-yl]-2-(2,4,5-trihydroxyphenyl)-3,4-dihydro-2H-1-benzopyran-3,5,7-triol = 6-(4,5-dihydroxy-2-{3,5,7-trihydroxy-8-[3,4,5-trihydroxy-6-(hydroxymethyl)oxan-2-yl]-3,4-dihydro-2H-1-benzopyran-2-yl}phenoxy)-3,4,5-trihydroxyoxane-2-carboxylic acid
8-[3,4,5-trihydroxy-6-(hydroxymethyl)oxan-2-yl]-2-(2,4,5-trihydroxyphenyl)-3,4-dihydro-2H-1-benzopyran-3,5,7-triol = 6-(2,4-dihydroxy-5-{3,5,7-trihydroxy-8-[3,4,5-trihydroxy-6-(hydroxymethyl)oxan-2-yl]-3,4-dihydro-2H-1-benzopyran-2-yl}phenoxy)-3,4,5-trihydroxyoxane-2-carboxylic acid
8-[3,4,5-trihydroxy-6-(hydroxymethyl)oxan-2-yl]-2-(2,4,5-trihydroxyphenyl)-3,4-dihydro-2H-1-benzopyran-3,5,7-triol = 6-({3,5-dihydroxy-8-[3,4,5-trihydroxy-6-(hydroxymethyl)oxan-2-yl]-2-(2,4,5-trihydroxyphenyl)-3,4-dihydro-2H-1-benzopyran-7-yl}oxy)-3,4,5-trihydroxyoxane-2-carboxylic acid
8-[3,4,5-trihydroxy-6-(hydroxymethyl)oxan-2-yl]-2-(2,4,5-trihydroxyphenyl)-3,4-dihydro-2H-1-benzopyran-3,5,7-triol = ({3,4,5-trihydroxy-6-[3,5,7-trihydroxy-2-(2,4,5-trihydroxyphenyl)-3,4-dihydro-2H-1-benzopyran-8-yl]oxan-2-yl}methoxy)sulfonic acid
8-[3,4,5-trihydroxy-6-(hydroxymethyl)oxan-2-yl]-2-(2,4,5-trihydroxyphenyl)-3,4-dihydro-2H-1-benzopyran-3,5,7-triol = [4,5-dihydroxy-2-(hydroxymethyl)-6-[3,5,7-trihydroxy-2-(2,4,5-trihydroxyphenyl)-3,4-dihydro-2H-1-benzopyran-8-yl]oxan-3-yl]oxidanesulfonic acid
8-[3,4,5-trihydroxy-6-(hydroxymethyl)oxan-2-yl]-2-(2,4,5-trihydroxyphenyl)-3,4-dihydro-2H-1-benzopyran-3,5,7-triol = [3,5-dihydroxy-2-(hydroxymethyl)-6-[3,5,7-trihydroxy-2-(2,4,5-trihydroxyphenyl)-3,4-dihydro-2H-1-benzopyran-8-yl]oxan-4-yl]oxidanesulfonic acid
8-[3,4,5-trihydroxy-6-(hydroxymethyl)oxan-2-yl]-2-(2,4,5-trihydroxyphenyl)-3,4-dihydro-2H-1-benzopyran-3,5,7-triol = [4,5-dihydroxy-6-(hydroxymethyl)-2-[3,5,7-trihydroxy-2-(2,4,5-trihydroxyphenyl)-3,4-dihydro-2H-1-benzopyran-8-yl]oxan-3-yl]oxidanesulfonic acid
8-[3,4,5-trihydroxy-6-(hydroxymethyl)oxan-2-yl]-2-(2,4,5-trihydroxyphenyl)-3,4-dihydro-2H-1-benzopyran-3,5,7-triol = 2-(2,4-dihydroxy-5-methoxyphenyl)-8-[3,4,5-trihydroxy-6-(hydroxymethyl)oxan-2-yl]-3,4-dihydro-2H-1-benzopyran-3,5,7-triol
2-(3-hydroxyphenyl)-8-[3,4,5-trihydroxy-6-(hydroxymethyl)oxan-2-yl]-3,4-dihydro-2H-1-benzopyran-3,5,7-triol = 3,4,5-trihydroxy-6-(3-{3,5,7-trihydroxy-8-[3,4,5-trihydroxy-6-(hydroxymethyl)oxan-2-yl]-3,4-dihydro-2H-1-benzopyran-2-yl}phenoxy)oxane-2-carboxylic acid
2-(3-hydroxyphenyl)-8-[3,4,5-trihydroxy-6-(hydroxymethyl)oxan-2-yl]-3,4-dihydro-2H-1-benzopyran-3,5,7-triol = 6-{[3,5-dihydroxy-2-(3-hydroxyphenyl)-8-[3,4,5-trihydroxy-6-(hydroxymethyl)oxan-2-yl]-3,4-dihydro-2H-1-benzopyran-7-yl]oxy}-3,4,5-trihydroxyoxane-2-carboxylic acid
2-(3-hydroxyphenyl)-8-[3,4,5-trihydroxy-6-(hydroxymethyl)oxan-2-yl]-3,4-dihydro-2H-1-benzopyran-3,5,7-triol = (3-{3,5,7-trihydroxy-8-[3,4,5-trihydroxy-6-(hydroxymethyl)oxan-2-yl]-3,4-dihydro-2H-1-benzopyran-2-yl}phenyl)oxidanesulfonic acid